Organism: Shewanella baltica (strain OS223)

Sub-pathway: L-glutamate and succinate from L-arginine
Step 2 of 5: N-succinylarginine dihydrolase, gene astB (Sbal223_1854), UniProt B8E786, EC 3.5.3.23
  N(2)-succinyl-L-arginine + 2 H2O + 2 H(+) = N(2)-succinyl-L-ornithine + 2 NH4(+) + CO2 [RHEA:19533]
  Function: Catalyzes the hydrolysis of N(2)-succinylarginine into N(2)-succinylornithine, ammonia and CO(2).
  Evidence for the pathway: by sequence model
Step 4 of 5: N-succinylglutamate 5-semialdehyde dehydrogenase, gene astD (Sbal223_3695), UniProt B8EBC2, EC 1.2.1.71
  N-succinyl-L-glutamate 5-semialdehyde + NAD(+) + H2O = N-succinyl-L-glutamate + NADH + 2 H(+) [RHEA:10812]
  Function: Catalyzes the NAD-dependent reduction of succinylglutamate semialdehyde into succinylglutamate.
  Evidence for the pathway: by sequence model
Step 5 of 5: Succinylglutamate desuccinylase, gene astE (Sbal223_2236), UniProt B8EEX7, EC 3.5.1.96
  N-succinyl-L-glutamate + H2O = L-glutamate + succinate [RHEA:15169]
  Cofactors: Zn(2+)
  Function: Transforms N(2)-succinylglutamate into succinate and glutamate.
  Evidence for the pathway: by sequence model

Pathway: L-arginine degradation via AST pathway (amino-acid degradation) in Shewanella baltica (strain OS223).
